MNXR144879: CDPdiacylglycerol-serine O-phosphatidyltransferase reversible

Reaction: 50 CMP (MNXM1103302) + ps_BS (MNXM1108037) = CDP-diacylglycerol (MNXM732256) + 50 L-serine (MNXM737787)
Not balanced or not checked.
Compounds:
- CMP (MNXM1103302; chebi:60377), C9H12N3O8P, charge -2, SMILES NC1=NC(=O)N([C@@H]2O[C@H](COP(=O)([O-])[O-])[C@@H](O)[C@H]2O)C=C1
- ps_BS (MNXM1108037; seedM:cpd11455), C8H11NO10P*2, charge -1, SMILES [*]C(=O)OCC(COP(=O)([O-])OC[C@H]([NH3+])C(=O)[O-])OC([*])=O
- CDP-diacylglycerol (MNXM732256; seedM:cpd11427), C14H17N3O15P2*2, charge -2, SMILES [*]C(=O)OC[C@H](COP(=O)([O-])OP(=O)([O-])OC[C@H]1O[C@@H](N2C=CC(N)=NC2=O)[C@H](O)[C@@H]1O)OC([*])=O
- L-serine (MNXM737787; chebi:33384), C3H7NO3, charge 0, SMILES [NH3+][C@@H](CO)C(=O)[O-]

The same reaction in each source database:
- ModelSEED rxn13816 (CDPdiacylglycerol-serine O-phosphatidyltransferase reversible; CDPDSPr_PA): L-Serine + 0.02 CDP-diacylglycerol = CMP + H+ + 0.02 ps_BS
